Pathway figure: Schematic diagram showing that CMCNs@HA augments cuproptosis and CDT, leading to enhanced tumor cell killing via TME remodeling
Paper: Nanomedicine leverages cuproptosis-mediated cGAS-STING activation to enhance antitumor immunity. Chunfei Li, et al. J Nanobiotechnology. 2026;24(NA). PMC13020109, F6
Possible Homo sapiens genes, matched automatically to the figure's text: DLAT, LIAS, FDX1

Caption: Schematic diagram showing that CMCNs@HA augments cuproptosis and CDT, leading to enhanced tumor cell killing via TME remodeling. Upon accumulation in the tumor, the GSH- and pH-responsive Cu–Mn composite nanoplatform (CMCNs@HA) releases Cu²⁺ from CuO₂ and Mn²⁺ from MnO₂ in the acidic, high-GSH tumor microenvironment. Released Cu²⁺ induces cuproptosis by disrupting mitochondrial metabolism and aggregating lipoylated proteins, while Mn²⁺ acts as a Fenton-like catalyst to generate hydroxyl radicals, augmenting oxidative stress and cuproptosis. Concurrently, Mn²⁺ ions activate the cGAS-STING pathway, triggering type I interferon production and dendritic cell maturation, which promotes cytotoxic T-cell infiltration and a systemic anti-tumor immune response. Moreover, the O₂ generated via MnO₂-catalyzed decomposition of H₂O₂ alleviates tumor hypoxia, further sensitizing cells to cuproptosis. The released Mn²⁺ also serves as an activatable T₁ MRI contrast agent, enabling real-time imaging of tumor targeting and treatment progression. Together, cuproptosis-driven immunogenic cell death and cGAS-STING activation synergize to suppress primary tumor growth and inhibit distant metastasis
